A compound

## Properties
Formula: C30H24O6
Exact mass: 480.1573
Mol weight: 480.51

## Classification
Phytochemical compounds > Shikimate / acetate-malonate pathway derived compounds > Stilbenoids > Stilbenoid dimers, stilbenoid oligomers and bis(bibenzyl)s

Name of this compound: Blestriarene B
KEGG compound C10248

## Cross-references
CAS: 127211-03-4
PubChem: 12434
KNApSAcK: C00002872
NIKKAJI: J254.230G
